Pathway figure: Transforming growth factor‐B (TGF‐B) promotes T helper 17 (Th17) differentiation through multiple mechanisms
Paper: The role of transforming growth factor β in T helper 17 differentiation. Song Zhang. Immunology. 2018 Sep;155(1):24-35. PMC6099164, F2
Text mining of the figure suggests these Homo sapiens genes: TGFA, IL21R, IL2RA, RHOA, SMAD2, ROCK2, SOCS3, SMAD3, STAT3, SMAD4, IRF4, EOMES, FOXP3, RUNX1

Caption: Transforming growth factor‐β (TGF‐β) promotes T helper 17 (Th17) differentiation through multiple mechanisms. Signal transducer and activator of transcription 3 (STAT3), induced by interleukin‐6 (IL‐6) or IL‐21, potentiates the Th17‐related transcriptional programme by binding to Rorc, Il17a, and Il21 loci. TGF‐β receptor signalling phosphorylates SMAD2 and SMAD3. The SMAD2/3 complex interacts with SMAD4 and translocates into the nucleus. Meanwhile, SMAD2 and SMAD3 act as a co‐activator and co‐repressor of STAT3, and oppositely modify STAT3‐induced transcription. TGF‐β signalling triggers SKI degradation to unleash SMAD4 and SKI complex repressed ROR γt expression. TGF‐β suppresses SOCS3 to prolong STAT3 activation. TGF‐β suppresses GFI‐1 to promote Il17a transcription. TGF‐β suppresses Eomes through the JNK‐c–JUN pathway to enhance Rorc and Il17a transcription. TGF‐β drives RhoA‐ROCK2 to phosphorylate IRF4 and to up‐regulate the expression of ROR γt, IL‐17 and IL‐21. TGF‐β induces TAZ to co‐activate ROR γt and to reduce Foxp3 through proteasomal degradation.
